# Baliforsen (USAN/INN)
KEGG drug D10907

Properties:
- Formula: C180H240N59O90P15S15
- Exact mass: 5611.7892
- Mol weight: 5615.79
- Type: Antisense oligonucleotide

Efficacy:
- RNA interference

Targets:
- DMPK (mRNA)

Classification:
- Target-based classification of drugs > Protein kinases > Serine/threonine kinases > AGC group > DMPK

Comment:
- Treatment of myotonic dystrophy type I

Cross-references:
- CAS: 1698048-23-5
- PubChem: 342581764
